HSD11B1 homodimer
Homo sapiens, CORUM

11-beta-hydroxysteroid dehydrogenase 1 (HSD11B1) is a microsomal enzyme that catalyzes the reversible interconversion of receptor-active 11-hydroxy glucocorticoids (cortisol) to their receptor-inactive 11-oxo metabolites (cortisone). HSD11B1 regulates glucocorticoid access to both the glucocorticoid receptor and mineralocorticoid receptor, thereby playing a key role in glucocorticoid homeostasis.

Synonyms: 11-beta-hydroxysteroid dehydrogenase 1 complex
Functions: steroid metabolic process; membrane
Drugs: Using enzyme activity experiments in human microsomes, it was shown that carbenoxolone inhibits the activity of the HSD11B1 homodimer (PMID: 21315688).
Cell line: liver microsomes
Purification: molecular sieving; ion exchange chromatography; hydrophobic interaction chromatography
Reference: PMID 11841241

Subunits (1):
- HSD11B1 (hydroxysteroid 11-beta dehydrogenase 1): 11-beta-hydroxysteroid dehydrogenase 1; 2 copies
